Novel Insights into miR-944 in Cancer
Novel Insights into miR-944 in Cancer. Jinze Shen, et al. Cancers (Basel). 2022 Sep;14(17):4232. PMC9454979, F6

“↑”: activation of the signaling pathway will promote the cell behavior; “↓”: activation of the signaling pathway will inhibit the cell behavior. miR-944 is involved in the regulation of three signaling pathways. miR-944 plays a regulatory role in the occurrence and development of cancer by participating in the Wnt/β-catenin, PI3K/AKT, and Jak/STAT signaling pathways.

Possible Homo sapiens genes, matched automatically to the figure's text: STAT3, STAT1, SOCS4, CISH, SRC, MDM2, MACC1, GC, EGF, CTNNB1, EGFR, GATA6
Possible Mus musculus genes, matched automatically to the figure's text: Stat3, Stat1, Socs4, Cish, Src, Mdm2, Macc1, Gc, Egf, Ctnnb1, Egfr, Gata6
